Betaxolol
organism not stated, Comparative Toxicogenomics Database, MeSH D015784

Interactions in context:
- Betaxolol binds to and results in decreased activity of ADRB1 protein (PMID 15178407, 17513029)
